One subsystem of RECON1, a genome-scale metabolic model of Homo sapiens: 12 reactions and 19 genes.

1. Galactokinase, EC 2.7.1.6
   ATP + D-Galactose → ADP + Alpha-D-Galactose 1-phosphate + H+  (cytosol)
   Genes: GALK2 or GALK1 or GALK2

2. Galactose 1 phosphate uridylyltransferase, EC 2.7.7.10, 2.7.7.64
   Alpha-D-Galactose 1-phosphate + H+ + UTP ⇌ Diphosphate + UDPgalactose  (cytosol)
   Genes: GALT or GALT or GALT

3. UDPglucose 4-epimerase, EC 5.1.3.2
   UDPglucose ⇌ UDPgalactose  (cytosol)
   Genes: GALE or GALE

4. UDPglucose--hexose-1-phosphate uridylyltransferase, EC 2.7.7.12
   Alpha-D-Galactose 1-phosphate + UDPglucose ⇌ D-Glucose 1-phosphate + UDPgalactose  (cytosol)
   Genes: GALT or GALT or GALT

5. UTP-glucose-1-phosphate uridylyltransferase (irreversible), EC 2.7.7.9, 2.7.7.64
   D-Glucose 1-phosphate + H+ + UTP ⇌ Diphosphate + UDPglucose  (cytosol)
   Genes: UGP2 or UGP2 or UGP2

6. D-Galactose:NADP+ 1-oxidoreductase, EC 1.1.1.21
   D-Galactose + H+ + Nicotinamide adenine dinucleotide phosphate - reduced ⇌ Galactitol + Nicotinamide adenine dinucleotide phosphate  (cytosol)
   Genes: AKR1A1 or AKR1B1 or AKR1A1

7. Ketohexokinase (D-tagatose)
   ATP + D-Tagatose → ADP + H+ + D-Tagatose-1-phosphate  (cytosol)
   Genes: KHK or KHK

8. D-Tagatose 1-phosphate D-glyceraldehyde-3-phosphate-lyase
   D-Tagatose-1-phosphate ⇌ Dihydroxyacetone phosphate + D-Glyceraldehyde  (cytosol)
   Genes: ALDOB

9. B-galactosidase, extracellular, EC 3.2.1.23, 3.2.1.108
   H2O + Lactose → D-Galactose + D-Glucose  (extracellular space)
   Genes: LCT

10. B-galactosidase,lysosomal, EC 3.2.1.23, 3.2.1.108
   H2O + Lactose → D-Galactose + D-Glucose  (lysosome)
   Genes: (CTSA and GLB1) or (GALNS and CTSA and GLB1 and NEU1)

11. Sucrose hydrolyzing enxyme  extracellular, EC 3.2.1.26, 3.2.1.10, 2.4.1.9, 2.4.1.10, 3.2.1.48, 3.2.1.20, 2.4.1.4
   H2O + Sucrose → D-Fructose + D-Glucose  (extracellular space)
   Genes: SI or MGAM

12. UDPgalactose:D-glucose 4-beta-D-galactosyltransferase, Golgi apparatus, EC 2.4.1.22
   D-Glucose + UDPgalactose → H+ + Lactose + UDP  (golgi apparatus)
   Genes: B4GALT2 or (B4GALT1 and LALBA) or B4GALT2

Genes: ALDOB, GALK2, GALK1, AKR1A1, AKR1B1, GALT, UGP2, KHK, LCT, CTSA, GLB1, GALNS, NEU1, SI, MGAM, GALE, B4GALT2, B4GALT1, LALBA

Subsystem: Galactose metabolism